MNXR157559: Gamma glutamyl cadaverine synthase

Reaction: Gamma glutamyl cadaverine synthase + ADP + phosphate = ATP + L-glutamate + cadaverine
Not balanced or not checked.
Compounds:
- Gamma glutamyl cadaverine synthase (MNXM1093024; biggM:gg15dap)
- ADP (MNXM40333; chebi:456216), C10H12N5O10P2, charge -3, SMILES NC1=NC=NC2=C1N=CN2[C@@H]1O[C@H](COP(=O)([O-])OP(=O)([O-])[O-])[C@@H](O)[C@H]1O
- phosphate (MNXM9; chebi:43474), HO4P, charge -2, SMILES [H]OP(=O)([O-])[O-]
- ATP (MNXM3; chebi:30616), C10H12N5O13P3, charge -4, SMILES NC1=NC=NC2=C1N=CN2[C@@H]1O[C@H](COP(=O)([O-])OP(=O)([O-])OP(=O)([O-])[O-])[C@@H](O)[C@H]1O
- L-glutamate (MNXM741173; chebi:29985), C5H8NO4, charge -1, SMILES [NH3+][C@@H](CCC(=O)[O-])C(=O)[O-]
- cadaverine (MNXM943; chebi:58384), C5H16N2, charge 2, SMILES [NH3+]CCCCC[NH3+]

The same reaction in each source database:
- BiGG GG15DAPS (Gamma glutamyl cadaverine synthase): ADP C10H12N5O10P2 + H+ + Phosphate + Gamma glutamyl cadaverine synthase = 1,5-Diaminopentane + ATP C10H12N5O13P3 + L-Glutamate
